Organism: Picrophilus torridus (strain ATCC 700027 / DSM 9790 / JCM 10055 / NBRC 100828 / KAW 2/3)

Sub-pathway: D-glyceraldehyde 3-phosphate and pyruvate from 2-dehydro-3-deoxy-D-gluconate
Step 2 of 2: 2-dehydro-3-deoxy-D-gluconate/2-dehydro-3-deoxy-phosphogluconate aldolase, gene PTO1279, UniProt Q6KZI8, EC 4.1.2.14, 4.1.2.51, 4.1.2.-, 4.1.2.21
  2-dehydro-3-deoxy-6-phospho-D-gluconate = D-glyceraldehyde 3-phosphate + pyruvate [RHEA:17089] PMID:20023024
  2-dehydro-3-deoxy-D-gluconate = D-glyceraldehyde + pyruvate [RHEA:35583] PMID:20023024
  2-dehydro-3-deoxy-6-phospho-D-galactonate = D-glyceraldehyde 3-phosphate + pyruvate [RHEA:24464] PMID:20023024
  2-dehydro-3-deoxy-D-galactonate = D-glyceraldehyde + pyruvate [RHEA:46116] PMID:20023024
  Function: Involved in the degradation of glucose via the Entner-Doudoroff pathway. Catalyzes the reversible cleavage of 2-keto-3-deoxy-6-phosphogluconate (KDPG) and 2-keto-3-deoxygluconate (KDG) forming pyruvate and glyceraldehyde 3-phosphate or glyceraldehyde, respectively. It is also able to catalyze the reversible cleavage of 2-keto-3-deoxy-6-phosphogalactonate (KDPGal) and 2-keto-3-deoxygalactonate (KDGal). It is equally active with both D- and L-glyceraldehyde.

Pathway: 2-dehydro-3-deoxy-D-gluconate degradation (carbohydrate acid metabolism) in Picrophilus torridus (strain ATCC 700027 / DSM 9790 / JCM 10055 / NBRC 100828 / KAW 2/3).
